L-threo-7,8-Dihydrobiopterin
KEGG compound C20263

## Properties
* Formula: C9H13N5O3
* Exact mass: 239.1018
* Mol weight: 239.23

## Reactions
* L-threo-7,8-Dihydrobiopterin + NADP+ <=> Sepiapterin + NADPH + H+ (R09989, EC 1.1.1.325)

## Cross-references
* PubChem: 163312003
